Curated chemical-gene interactions, Comparative Toxicogenomics Database
Organism: Homo sapiens

The compound binds to protein:
- ESR2 (PMID 15147785)

The compound results in decreased activity of protein:
- HSD17B6 (PMID 39532263)

Interactions in context:
- the compound binds to and results in decreased activity of AR protein (PMID 15537743)
- the compound binds to and results in increased activity of ESR1 protein (PMID 24004914)
- the compound binds to and results in decreased activity of PGR protein (PMID 15537743)

Effects on cell and tissue processes:
- the compound results in increased cell population proliferation, in MCF-7 Cells (PMID 24004914)

Compound: 3-benzylidene camphor (MeSH C511303)
